EC 5.1.3.23: UDP-2,3-diacetamido-2,3-dideoxyglucuronic acid 2-epimerase

Other names: 2,3-diacetamido-2,3-dideoxy-alpha-D-glucuronic acid 2-epimerase; UDP-alpha-D-GlcNAc3NAcA 2-epimerase; UDP-GlcNAc3NAcA 2-epimerase
Class: Isomerases (EC 5.-.-.-) > Racemases and epimerases (EC 5.1.-.-) > Acting on carbohydrates and derivatives (EC 5.1.3.-)
Reaction catalysed:
- UDP-2,3-diacetamido-2,3-dideoxy-alpha-D-glucuronate = UDP-2,3-diacetamido-2,3-dideoxy-alpha-D-mannuronate
Rhea reactions: UDP-2,3-diacetamido-2,3-dideoxy-alpha-D-glucuronate = UDP-2,3-diacetamido-2,3-dideoxy-alpha-D-mannuronate (RHEA:24764)
Comments:
- Participates in the biosynthetic pathway for UDP-alpha-D-ManNAc3NAcA (UDP-2,3-diacetamido-2,3-dideoxy-alpha-D-mannuronic acid), an important precursor of the B-band lipopolysaccharide of Pseudomonas aeroginosa serotype O5 and of the band-A trisaccharide of Bordetella pertussis, both important respiratory pathogens.
- Highly specific as UDP-alpha-D-GlcNAc, UDP-alpha-D-GlcNAcA (UDP-2-acetamido-2-deoxy-alpha-D-glucuronic acid) and UDP-alpha-D-GlcNAc3NAc (UDP-2,3-diacetamido-2,3-dideoxy-alpha-D-glucose) cannot act as substrates.
Pathways recorded on its proteins:
- Bacterial outer membrane biogenesis; LPS O-antigen biosynthesis (1)

Swiss-Prot proteins (1 in 1 organisms):
- Pseudomonas aeruginosa (strain ATCC 15692 / DSM 22644 / CIP 104116 / JCM 14847 / LMG 12228 / 1C / PRS 101 / PAO1): wbpI (G3XD61)
